Participants:
- neamine [neamine(4+)]: CHEBI:65076; formula C12H30N4O6, charge 4; SMILES [NH3+]C[C@H]1O[C@H](O[C@H]2[C@H](O)[C@@H](O)[C@H]([NH3+])C[C@@H]2[NH3+])[C@H]([NH3+])[C@@H](O)[C@@H]1O
- UDP-alpha-D-glucose [UDP-α-D-glucose(2−)]: CHEBI:58885; formula C15H22N2O17P2, charge -2; SMILES O=c1ccn([C@@H]2O[C@H](COP(=O)([O-])OP(=O)([O-])O[C@H]3O[C@H](CO)[C@@H](O)[C@H](O)[C@H]3O)[C@@H](O)[C@H]2O)c(=O)[nH]1
- 3''-deamino-3''-hydroxykanamycin B [3''-deamino-3''-hydroxykanamycin B(4+)]: CHEBI:72944; formula C18H40N4O11, charge 4; SMILES [NH3+]C[C@H]1O[C@H](O[C@H]2[C@H](O)[C@@H](O[C@H]3O[C@H](CO)[C@@H](O)[C@H](O)[C@H]3O)[C@H]([NH3+])C[C@@H]2[NH3+])[C@H]([NH3+])[C@@H](O)[C@@H]1O
- UDP [UDP(3−)]: CHEBI:58223; formula C9H11N2O12P2, charge -3; SMILES O=c1ccn([C@@H]2O[C@H](COP(=O)([O-])OP(=O)([O-])[O-])[C@@H](O)[C@H]2O)c(=O)[nH]1
- H(+) [hydron]: CHEBI:15378; formula H, charge 1; SMILES [H+]
Reaction SMILES (left to right): [NH3+]C[C@H]1O[C@H](O[C@H]2[C@H](O)[C@@H](O)[C@H]([NH3+])C[C@@H]2[NH3+])[C@H]([NH3+])[C@@H](O)[C@@H]1O.O=C1C=CN([C@@H]2O[C@H](COP(=O)([O-])OP(=O)([O-])O[C@H]3O[C@H](CO)[C@@H](O)[C@H](O)[C@H]3O)[C@@H](O)[C@H]2O)C(=O)N1>>[NH3+]C[C@H]1O[C@H](O[C@H]2[C@H](O)[C@@H](O[C@H]3O[C@H](CO)[C@@H](O)[C@H](O)[C@H]3O)[C@H]([NH3+])C[C@@H]2[NH3+])[C@H]([NH3+])[C@@H](O)[C@@H]1O.O=C1C=CN([C@@H]2O[C@H](COP(=O)([O-])OP(=O)([O-])[O-])[C@@H](O)[C@H]2O)C(=O)N1.[H+]
Status: approved, chemically balanced.

Literature: PMID:21983602

These participants make up RHEA:35923: neamine + UDP-alpha-D-glucose = 3''-deamino-3''-hydroxykanamycin B + UDP + H(+)
Cross-references: MetaCyc RXN-13149
